VPS13C (Homo sapiens): relations recorded in Comparative Toxicogenomics Database
Pathway Commons computed the links between genes from records about chemicals. Many just mean that two genes share a chemical or a treatment in the cited papers.

VPS13C has its expression controlled by NOG [PMID 27188386].
VPS13C has its state changed by AQP7 [PMID 11972053, 32406909]; AQP9 [PMID 11972053, 19341753, 32406909]; AS3MT [PMID 28537708, 32406909]; CTSL [PMID 23968587, 32406909]; GSTO1 [PMID 16930657, 32406909]; PNP [PMID 12928150, 19248796, 32406909]; SLCO1B1 [PMID 16479312, 32406909].
VPS13C is affected by (-)-epigallocatechin 3-gallate [PMID 22079256]; 2,2',4,4'-Tetrabromodiphenyl ether [PMID 31675489]; 2,4,6-tribromophenol [PMID 31675489]; 2,4-dibromophenyl 2,4,6-tribromophenyl ether [PMID 31675489]; 3,3',5,5'-tetrabromobisphenol A [PMID 31675489]; 4,4'-sulfonyldiphenol [PMID 34186270]; Arsenic [PMID 25304211]; Bisphenol B [PMID 34186270]; N(alpha)-methyl-L-tryptophan [PMID 31054353]; Resveratrol [PMID 23557933]; aflatoxin B1 [PMID 30157460]; all-trans-retinoic acid [PMID 21934132]; arsenite(3-) [PMID 32406909]; benzo[a]pyrene [PMID 20106945, 21632981, 30157460]; benzo[e]pyrene [PMID 30157460]; bisphenol A [PMID 31601247, 31675489]; butanal [PMID 26079696]; caffeine [PMID 35688186]; clorgyline [PMID 19691856]; copper(II) sulfate [PMID 19549813]; coumestrol [PMID 19167446]; cyclosporin A [PMID 20106945, 25562108]; decabromodiphenyl ether [PMID 31675489]; dorsomorphin [PMID 27188386]; ethyl methanesulfonate [PMID 23649840].
VPS13C is affected by formaldehyde [PMID 20655997, 23649840]; hydrogen peroxide [PMID 18951874]; ivermectin [PMID 32959892]; mercury dibromide [PMID 26272509]; methapyrilene [PMID 30157460]; methyl methanesulfonate [PMID 23649840]; methylmercury chloride [PMID 28001369]; p-chloromercuribenzoic acid [PMID 26272509]; paracetamol [PMID 26690555]; perfluorooctane-1-sulfonic acid [PMID 27153767]; phenylmercury acetate [PMID 27188386]; potassium chromate [PMID 22079256]; torcetrapib [PMID 23228038]; trichostatin A [PMID 24935251]; valproic acid [PMID 17292431, 23179753, 24935251, 25979313, 29427782].
VPS13C is in a complex with G3BP1.